Krtap4-6 (MGI:MGI:1916018)
Organism: Mus musculus
Type: Gene Ontology causal activity model

Annotated activities:
- Krtap4-6 has protein binding [physical interaction: PMID 11591653]
Other statements:
- Krtap4-6 has no recorded location [no data found: GO_REF:0000015]